MNXR105473: Transport reaction

Reaction: PMF (MNXM01) [side 1] + L-phenylalanine (MNXM741664) [side 2] = PMF (MNXM01) [side 2] + L-phenylalanine (MNXM741664) [side 1]
Mass and charge balanced. Transport between compartments.
Compounds:
- PMF (MNXM01; mnx:PMF), H, charge 1, SMILES [H+]
- L-phenylalanine (MNXM741664; chebi:58095), C9H11NO2, charge 0, SMILES [NH3+][C@@H](CC1=CC=CC=C1)C(=O)[O-]

The same reaction in each source database:
- BiGG r1456 (Transport reaction): L-Phenylalanine [cytosol] + H+ [mitochondrion] = H+ [cytosol] + L-Phenylalanine [mitochondrion]
- VMH r1456: h [cytosol] + L-phenylalanine [mitochondrion] => h [mitochondrion] + L-phenylalanine [cytosol]
